1D-myo-inositol 2-ammonio-2-deoxy-alpha-D-glucopyranoside (Homo sapiens): relations recorded in HumanCyc
These relations were computed from reaction records, so a cited paper may support only one of the underlying steps.

1D-myo-inositol 2-ammonio-2-deoxy-alpha-D-glucopyranoside is produced from 6-(alpha-D-glucosaminyl)-1-phosphatidyl-1D-myo-inositol zwitterion.